Brain malformations with urinary tract defects
KEGG disease H02471
Category: Congenital malformation

Brain malformations with urinary tract defects (BRMUTD) is a novel human syndrome associated with 1p32-p31 deletion involving the NFIA gene. NFIA encodes a member of the NFI family of transcription factors.

Genes:
* NFIA (nuclear factor I A)

Subgroups:
* Chromosome 1p32-p31 deletion syndrome

Classification:
* Human diseases in ICD-11 classification > 20 Developmental anomalies > Chromosomal anomalies, excluding gene mutations > LD44  Deletions of the autosomes

Cross-references:
* ICD-11: LD44.11
* MeSH: C535594
* OMIM: 613735

References:
* Lu W et al. NFIA haploinsufficiency is associated with a CNS malformation syndrome and urinary tract defects. PLoS Genet 3:e80 (2007) doi:10.1371/journal.pgen.0030080
* Ji J et al. Microdeletion of 1p32-p31 involving NFIA in a patient with hypoplastic corpus callosum, ventriculomegaly, seizures and urinary tract defects. Eur J Med Genet 57:267-8 (2014) doi:10.1016/j.ejmg.2014.03.004
